Reaction class: C1b-C2a:O1a-*:C1b-C2b; C1b-C2b:*-*:C1b+C5a-C2a+C5a
KEGG reaction class RC00834 (atom-type changes at the reaction centre, the different atoms and the matched atoms)

## Substrate-product pairs
- Propenoyl-CoA / 3-Hydroxypropionyl-CoA

## Reactions
- 3-Hydroxypropionyl-CoA <=> Propenoyl-CoA + H2O (R03045)

## Pathways
- beta-Alanine metabolism (rn00410)
- Propanoate metabolism (rn00640)
- Other carbon fixation pathways (rn00720)
- Metabolic pathways (rn01100)
- Microbial metabolism in diverse environments (rn01120)
- Carbon metabolism (rn01200)

## Orthologs
- enoyl-CoA hydratase [EC:4.2.1.17] (K01692)
- 3-hydroxyacyl-CoA dehydrogenase / enoyl-CoA hydratase / 3-hydroxybutyryl-CoA epimerase [EC:1.1.1.35 4.2.1.17 5.1.2.3] (K01782)
- 3-hydroxyacyl-CoA dehydrogenase / enoyl-CoA hydratase / 3-hydroxybutyryl-CoA epimerase / enoyl-CoA isomerase [EC:1.1.1.35 4.2.1.17 5.1.2.3 5.3.3.8] (K01825)
- enoyl-CoA hydratase [EC:4.2.1.17] (K07511)
- enoyl-CoA hydratase / 3-hydroxyacyl-CoA dehydrogenase / 3,2-trans-enoyl-CoA isomerase [EC:4.2.1.17 1.1.1.35 5.3.3.8] (K07514)
- enoyl-CoA hydratase / long-chain 3-hydroxyacyl-CoA dehydrogenase [EC:4.2.1.17 1.1.1.211] (K07515)
- acrylyl-CoA reductase (NADPH) / 3-hydroxypropionyl-CoA dehydratase / 3-hydroxypropionyl-CoA synthetase [EC:1.3.1.84 4.2.1.116 6.2.1.36] (K14469)
- multifunctional beta-oxidation protein [EC:4.2.1.- 1.1.1.-] (K14729)
- 3-hydroxypropionyl-coenzyme A dehydratase [EC:4.2.1.116] (K15019)
